Caption: The significance of HIF-1 signaling for the progression of Multiple Myeloma
Paper: Influence of metformin on HIF-1 pathway in multiple myeloma. Kinga A. Kocemba-Pilarczyk, et al. Pharmacol Rep. 2020;72(5):1407-1417. PMC7550387, S1
Pathway figure: Significance of HIF-1 signaling for the progression of Multiple Myeloma
